MNXR184313: glycerophosphocholine acyltransferase

Reaction: 2-Lysophosphatidylcholines (MNXM1108005) + CoA (MNXM727276) = sn-glycerol 3-phosphocholine (MNXM1369256) + ACYL-COA (MNXM491059)
Not balanced or not checked.

The same reaction in each source database:
- ModelSEED rxn41917 (glycerophosphocholine acyltransferase): Glycerophosphocholine + ACYL-COA = CoA + 2-Lysophosphatidylcholines
